SynGO synapse annotation of Nckap1
GO-CAM causal activity model. Organism: Rattus norvegicus.
Rationale: Figure 1: overexpression of mEOS2-Nap1 (Nck-associated protein 1, part of the WAVE complex, gene NCKAP1) in dissociated hippocampal neurons followed by super-resolution imaging showed localization to dendritic spine heads. "Live super-resolution intensity images and dual-color PALM/dSTORM experiments demonstrated that mEOS2-Nap1, like mEOS2-Abi1, was not localized at protruding tips, but also clustered into a single central domain having the same size and overlapping with PSD-95 (Fig 3D and E, Supplementary Figs S3 and S5).". Experimental description: "mEOS2-Abi1, mEOS2-Nap1, mEOS2-ArpC5A, mEOS2-CAAX, mEOS2-IRSp53, mEOS2-Rac1, mEOS2-Rac1-Q61L, mEOS2-Rac1-T17N and mEOS2-VASP were generated by PCR of the coding DNA sequence of the corresponding protein and inserted in the pcDNAm-FRT-PC-mESO2 blue at the FseI/AscI site. GFP-ArpC5A and GFP-Abi1 were generated by PCR of the coding DNA sequence of the corresponding protein and inserted in the pcDNAm-FRT-PC-GFP blue at the FseI/AscI site. The human FMNL2-mEOS2 construct was generated by replacing the GFP of the FMNL2-GFP (pEGFP-N1) (Block et al, 2012) by mEOS2 at the AgeI/NotI sites, and mEOS2 fragment was obtained by PCR on PrSet-A mEOS2 (Addgene)." Species used for mEOS2-Nap1 construct is not mentioned, but sequence homology between NCKAP1_RAT and NCKAP1_HUMAN is very high anyway (99.20%)

Annotated activities:
1. activity of Nckap1 [cell-based assay, over expression analysis, super-resolution microscopy: PMID 25293574]
   occurs in: postsynaptic density (part of glutamatergic synapse (part of hippocampal formation)) [PMID 25293574]

Gene products: Nckap1